A KEGG ortholog group

Reactions catalysed:
D-Ribulose 1-phosphate <=> Glycerone phosphate + Glycolaldehyde (R12696)

Pathways:
Glyoxylate and dicarboxylate metabolism (map00630)
Metabolic pathways (map01100)

Modules:
Pentose bisphosphate pathway (nucleoside degradation), archaea, nucleoside/NMP => 3-PGA/glycerone phosphate (M00968)

This ortholog is ribulose 1-phosphate aldolase.
KEGG ortholog K01636
EC: 4.1.2.-

Cross-references:
COG: COG0235

References:
Sato T et al. A non-carboxylating pentose bisphosphate pathway in halophilic archaea. Commun Biol 5:1290 (2022) doi:10.1038/s42003-022-04247-2
